Nme5 (MGI:MGI:1922783)
Organism: Mus musculus
Type: Gene Ontology causal activity model

Annotated activities:
- Nme5 acts causally upstream of or within epithelial cilium movement involved in extracellular fluid movement (occurs in 3rd ventricle) [PMID 21746835]
- Nme5 acts causally upstream of or within negative regulation of oxidative stress-induced intrinsic apoptotic signaling pathway [PMID 12788088]
- Nme5 acts causally upstream of or within epithelial cilium movement involved in extracellular fluid movement (occurs in nasal mucus; occurs in respiratory tract epithelial cell) [PMID 21746835]
- Nme5 acts causally upstream of or within spermatid development (occurs in spermatid; occurs in germ cell of testis) [PMID 19303412]
- Nme5 acts causally upstream of or within ventricular system development (results in development of lateral ventricle) [PMID 21746835]
- Nme5 acts causally upstream of or within ventricular system development (results in development of 3rd ventricle) [PMID 21746835]
- Nme5 acts causally upstream of or within cilium assembly (occurs in sperm; occurs in epididymis) [PMID 21746835]
- Nme5 acts causally upstream of or within epithelial cilium movement involved in extracellular fluid movement (occurs in lateral ventricle) [PMID 21746835]
- Nme5 acts causally upstream of or within spermatid development (occurs in spermatid; occurs in testis) [PMID 21746835]
Other statements:
- Nme5 (located in sperm flagellum) [PMID 19303412]